MNXR174375: glucodextrinase

Reaction: DEXTRAN + H2O = glucose
Not balanced or not checked.
Compounds:
- DEXTRAN (MNXM733429; seedM:cpd26850), C54H90O46*2, charge 0, SMILES [*]OC[C@H]1O[C@H](OC[C@H]2OC(OC[C@H]3O[C@H](OC[C@H]4O[C@H](OC[C@H]5O[C@H](OC[C@H]6O[C@H](O[*])[C@H](O)[C@@H](O)[C@@H]6O)[C@H](O)[C@@H](O[C@H]6O[C@H](CO[C@H]7O[C@H](CO)[C@@H](O)[C@H](O)[C@H]7O)[C@@H](O)[C@H](O)[C@H]6O)[C@@H]5O)[C@H](O)[C@@H](O)[C@@H]4O)[C@H](O)[C@@H](O)[C@@H]3O[C@H]3O[C@H](CO)[C@@H](O)[C@H](O)[C@H]3O)[C@H](O)[C@@H](O)[C@@H]2O)[C@H](O)[C@@H](O)[C@@H]1O
- H2O (WATER; mnx:WATER), H2O, charge 0, SMILES [H]O[H]
- glucose (MNXM7381; metacycM:Glucose), C6H12O6, charge 0, SMILES OCC1OC(O)[C@H](O)[C@@H](O)[C@@H]1O
EC numbers: 3.2.1.70 (glucan 1,6-alpha-glucosidase)

The same reaction in each source database:
- ModelSEED rxn17985 (glucodextrinase; 3.2.1.70-RXN.c; exo-1,6-beta-glucosidase; glucan 1,6-alpha-glucosidase; glucan 6-alpha-D-glucohydrolase; glucan alpha-1,6-D-glucohydrolase): H2O + DEXTRAN = Glucose
